1-deoxy-D-xylulose-5-phosphate synthase (gene DXS, UniProt B9E6Q6, HMDBP13167); also called 1-deoxyxylulose-5-phosphate synthase, DXP synthase, DXPS

Organism: Macrococcoides caseolyticum JCSC5402
EC: 2.2.1.7
Specific function: Catalyzes the acyloin condensation reaction between C atoms 2 and 3 of pyruvate and glyceraldehyde 3-phosphate to yield 1-deoxy-D-xylulose-5-phosphate (DXP).
Domains: Transket_pyr (PF02779), Transketolase_C (PF02780), DXP_synthase_N (PF13292)

Pathways:
1-deoxy-D-xylulose 5-phosphate biosynthesis; Biosynthesis of secondary metabolites (map01110); Terpenoid backbone biosynthesis (map00900); Thiamine metabolism (map00730)

Gene Ontology:
Biological process: terpenoid biosynthetic process; thiamine biosynthetic process; 1-deoxy-D-xylulose 5-phosphate biosynthetic process
Molecular function: 1-deoxy-D-xylulose-5-phosphate synthase activity; magnesium ion binding; thiamine pyrophosphate binding

References:
PMID 19074389